# Lithocholoyl-CoA
KEGG compound C21449

## Properties
* Formula: C45H74N7O18P3S
* Exact mass: 1125.4024
* Mol weight: 1126.09

## Reactions
* Lithocholoyl-CoA + Cholic acid <=> Lithocholic acid + Choloyl-CoA (R11539, EC 2.8.3.25)

## Pathways
* Secondary bile acid biosynthesis (map00121)

## Cross-references
* PubChem: 329728072
